MNXR170443: reaction in the MetaNetX namespace

Reaction: 2-oxoglutarate + O2 + 3-methylnonanoyl-CoA = CO2 + succinate + 2-hydroxy-3-methylnonanoyl-CoA
Mass and charge balanced.

The same reaction in each source database:
- Rhea 55180: 3-methylnonanoyl-CoA + 2-oxoglutarate + O2 = 2-hydroxy-3-methylnonanoyl-CoA + succinate + CO2
